Kdm2a (MGI:MGI:1354736)
Organism: Mus musculus
Type: Gene Ontology causal activity model

Annotated activities:
- Kdm2a has histone H3K36 demethylase activity [GO_REF:0000008]
- Kdm2a acts causally upstream of or within neuron differentiation [PMID 25463925]
- Kdm2a acts causally upstream of or within neuroepithelial cell differentiation [PMID 25463925]
- Kdm2a acts causally upstream of or within positive regulation of gene expression [PMID 25463925]
- Kdm2a acts causally upstream of or within heart looping [PMID 25463925]
- Kdm2a acts causally upstream of or within multicellular organism growth [PMID 25463925]
- Kdm2a acts causally upstream of or within negative regulation of gene expression [PMID 25463925]
- Kdm2a acts causally upstream of or within in utero embryonic development [PMID 25463925]
- Kdm2a acts causally upstream of or within neural tube closure [PMID 25463925]
- Kdm2a acts causally upstream of or within negative regulation of apoptotic process [PMID 25463925]
- Kdm2a has unmethylated CpG binding; occurs in fibroblast [PMID 20417597]
Other statements:
- Kdm2a (located in chromatin (part of fibroblast)) [PMID 20417597]